MNXR178279: RXN-8985.c

Reaction: H2 (MNXM1108018) + conhydrinone (MNXM97500) = Conhydrine (MNXM741779)
Mass and charge balanced.
Compounds:
- H2 (MNXM1108018; chebi:18276), H2, charge 0, SMILES [H][H]
- conhydrinone (MNXM97500; chebi:139381), C8H15NO, charge 0, SMILES CCC(=O)C1CCCCN1
- Conhydrine (MNXM741779; keggC:C19983), C8H17NO, charge 0, SMILES CC[C@@H](O)[C@H]1CCCCN1

The same reaction in each source database:
- ModelSEED rxn28412 (RXN-8985.c): H2 + conhydrinone = Conhydrine
